Equation: oxalate + ATP + CoA = oxalyl-CoA + AMP + diphosphate
Left side:
- oxalate [oxalate(2−)]: CHEBI:30623; formula C2O4, charge -2; SMILES O=C([O-])C(=O)[O-]
- ATP [ATP(4−)]: CHEBI:30616; formula C10H12N5O13P3, charge -4; SMILES Nc1ncnc2c1ncn2[C@@H]1O[C@H](COP(=O)([O-])OP(=O)([O-])OP(=O)([O-])[O-])[C@@H](O)[C@H]1O
- CoA [coenzyme A(4−)]: CHEBI:57287; formula C21H32N7O16P3S, charge -4; SMILES CC(C)(COP(=O)([O-])OP(=O)([O-])OC[C@H]1O[C@@H](n2cnc3c(N)ncnc32)[C@H](O)[C@@H]1OP(=O)([O-])[O-])[C@@H](O)C(=O)NCCC(=O)NCCS
Right side:
- oxalyl-CoA [oxalyl-CoA(5−)]: CHEBI:57388; formula C23H31N7O19P3S, charge -5; SMILES CC(C)(COP(=O)([O-])OP(=O)([O-])OC[C@H]1O[C@@H](n2cnc3c(N)ncnc32)[C@H](O)[C@@H]1OP(=O)([O-])[O-])[C@@H](O)C(=O)NCCC(=O)NCCSC(=O)C(=O)[O-]
- AMP [adenosine 5'-monophosphate(2−)]: CHEBI:456215; formula C10H12N5O7P, charge -2; SMILES Nc1ncnc2c1ncn2[C@@H]1O[C@H](COP(=O)([O-])[O-])[C@@H](O)[C@H]1O
- diphosphate [diphosphate(3−)]: CHEBI:33019; formula HO7P2, charge -3; SMILES O=P([O-])([O-])OP(=O)([O-])O
Reaction SMILES (left to right): O=C([O-])C(=O)[O-].NC1=NC=NC2=C1N=CN2[C@@H]1O[C@H](COP(=O)([O-])OP(=O)([O-])OP(=O)([O-])[O-])[C@@H](O)[C@H]1O.CC(C)(COP(=O)([O-])OP(=O)([O-])OC[C@H]1O[C@@H](N2C=NC3=C2N=CN=C3N)[C@H](O)[C@@H]1OP(=O)([O-])[O-])[C@@H](O)C(=O)NCCC(=O)NCCS>>CC(C)(COP(=O)([O-])OP(=O)([O-])OC[C@H]1O[C@@H](N2C=NC3=C2N=CN=C3N)[C@H](O)[C@@H]1OP(=O)([O-])[O-])[C@@H](O)C(=O)NCCC(=O)NCCSC(=O)C(=O)[O-].NC1=NC=NC2=C1N=CN2[C@@H]1O[C@H](COP(=O)([O-])[O-])[C@@H](O)[C@H]1O.O=P([O-])([O-])OP(=O)([O-])O
Status: approved, chemically balanced.
Specific form of: a dicarboxylate + ATP + CoA = omega-dicarboxyl-CoA + AMP + diphosphate (RHEA:14289)

Enzymes curated in Swiss-Prot (3 proteins, 3 organisms):
- Arabidopsis thaliana (Mouse-ear cress): AAE3 (Q9SMT7; physiological direction left-to-right; experimental; PMID:22447686, PMID:27326693)
- Saccharomyces cerevisiae (strain ATCC 204508 / S288c) (Baker's yeast): PCS60 (P38137; experimental; PMID:24291261)
- Schizosaccharomyces pombe (strain 972 / ATCC 24843) (Fission yeast): pcs60 (O74976; by similarity)

Literature: PMID:4288975

Enzyme classification: EC 6.2.1.8, oxalate--CoA ligase
Gene Ontology function: GO:0050203 oxalate-CoA ligase activity
Cross-references: MetaCyc OXALATE--COA-LIGASE-RXN; KEGG R01558
Rhea entry RHEA:18293.
